Organism: Saccharomyces cerevisiae S288C
Source: YeastPathways SGD 22.5

Reactions in order:
1. L-glutamine + chorismate => 4-amino-4-deoxychorismate + L-glutamate (EC 2.6.1.85)
   enzyme: aminodeoxychorismate synthase, encoded by ABZ1 (YNR033W)
2. 4-amino-4-deoxychorismate => H+ + 4-aminobenzoate + pyruvate (EC 4.1.3.38)
   enzyme: aminodeoxychorismate lyase, encoded by ABZ2 (YMR289W)

Genes (2): ABZ1, ABZ2

This is the pathway 4-aminobenzoate biosynthesis

Identifier: PWY-6543
Synonyms: pABA biosynthesis; plastidial PABA biosynthesis; PABA biosynthesis in plastids; p-aminobenzoate biosynthesis
Pathway class: Folate Biosynthesis
Linked pathways: 4-aminobenzoate -> tetrahydrofolate biosynthesis; chorismate -> chorismate biosynthesis
